Pathway: UMP biosynthesis via de novo pathway
Organism: Exiguobacterium artemiae (strain DSM 17290 / CCUG 55495 / CIP 109462 / JCM 13490 / 255-15) (Exiguobacterium sibiricum)

Class: Pyrimidine metabolism

Sub-pathway: (S)-dihydroorotate from bicarbonate
Step 1 of 3: Carbamoyl phosphate synthase large chain, gene carB (Exig_1943), UniProt B1YIR9, EC 6.3.4.16, 6.3.5.5
  hydrogencarbonate + L-glutamine + 2 ATP + H2O = carbamoyl phosphate + L-glutamate + 2 ADP + phosphate + 2 H(+) [RHEA:18633]
  hydrogencarbonate + NH4(+) + 2 ATP = carbamoyl phosphate + 2 ADP + phosphate + 2 H(+) [RHEA:18029]
  Cofactors: Mg(2+), Mn(2+)
  Function: Large subunit of the glutamine-dependent carbamoyl phosphate synthetase (CPSase). CPSase catalyzes the formation of carbamoyl phosphate from the ammonia moiety of glutamine, carbonate, and phosphate donated by ATP, constituting the first step of 2 biosynthetic pathways, one leading to arginine and/or urea and the other to pyrimidine nucleotides. The large subunit (synthetase) binds the substrates ammonia (free or transferred from glutamine from the small subunit), hydrogencarbonate and ATP and carries out an ATP-coupled ligase reaction, activating hydrogencarbonate by forming carboxy phosphate which reacts with ammonia to form carbamoyl phosphate.
  Evidence for the pathway: by sequence model

Sub-pathway: orotate from (S)-dihydroorotate (NAD(+) route)
Step 1 of 1: Dihydroorotate dehydrogenase B (NAD(+)), catalytic subunit, gene pyrD (Exig_1941), UniProt B1YIR7, EC 1.3.1.14
  (S)-dihydroorotate + NAD(+) = orotate + NADH + H(+) [RHEA:13513]
  Cofactors: FMN
  Location: Cytoplasm
